2-nitrobenzoate degradation II (MetaCyc pathway; reactions matched in BKMS-react)

1. o-Nitrobenzoate + 2 NADPH + 2 H+ <=> o-Hydroxylaminobenzoate + 2 NADP+ + H2O
   enzyme: no enzyme assigned;  (EC 1.7.1)
   note: nitrobenzoate nitroreductase: NbaA; natural substrates
   ids: KEGG R07727; MetaCyc RXN-8847
2. 2-hydroxylaminobenzoate + NADPH + H+ = anthranilate + H2O + NADP+
   enzyme: no enzyme assigned
   note: natural substrates
   ids: MetaCyc RXN-8848
3. 2-hydroxylaminobenzoate + NADH + H+ = anthranilate + H2O + NAD+
   enzyme: no enzyme assigned
   note: natural substrates
   ids: MetaCyc RXN-8848_WOP
4. anthranilate + NADPH + H+ + O2 = catechol + CO2 + NADP+ + NH3
   enzyme: anthranilate 1,2-dioxygenase (deaminating, decarboxylating) (EC 1.14.12.1)
   note: NADH (see R00823); natural substrates
   ids: KEGG R00825; MetaCyc 1.14.12.1-RXN; BRENDA BR40446
5. anthranilate + NADH + H+ + O2 = catechol + CO2 + NAD+ + NH3
   enzyme: anthranilate 1,2-dioxygenase (deaminating, decarboxylating) (EC 1.14.12.1)
   note: NADPH (see R00825); natural substrates
   ids: KEGG R00823; MetaCyc 1.14.12.1-RXN_WOP; BRENDA BR40446_WOP
Gene names in square brackets are Swiss-Prot proteins with that EC number.